Organism: Schizosaccharomyces pombe (strain 972 / ATCC 24843) (Fission yeast)

Sub-pathway: S-methyl-5-thio-alpha-D-ribose 1-phosphate from S-methyl-5'-thioadenosine (phosphorylase route)
Step 1 of 1: S-methyl-5'-thioadenosine phosphorylase, gene SPAC16C9.02c, UniProt Q09816, EC 2.4.2.28
  S-methyl-5'-thioadenosine + phosphate => 5-(methylsulfanyl)-alpha-D-ribose 1-phosphate + adenine [RHEA:11852]
  Location: Cytoplasm. Nucleus
  Evidence for the pathway: by sequence model

Sub-pathway: L-methionine from S-methyl-5-thio-alpha-D-ribose 1-phosphate
Step 1 of 6: Methylthioribose-1-phosphate isomerase, gene mri1, UniProt O60185, EC 5.3.1.23
  5-(methylsulfanyl)-alpha-D-ribose 1-phosphate = 5-(methylsulfanyl)-D-ribulose 1-phosphate [RHEA:19989]
  Location: Cytoplasm. Nucleus
  Evidence for the pathway: by sequence model
Step 2 of 6: Methylthioribulose-1-phosphate dehydratase, gene mde1, UniProt Q9HE08, EC 4.2.1.109
  5-(methylsulfanyl)-D-ribulose 1-phosphate = 5-methylsulfanyl-2,3-dioxopentyl phosphate + H2O [RHEA:15549]
  Cofactors: Zn(2+)
  Location: Cytoplasm. Nucleus
  Evidence for the pathway: by sequence model
Step 3 of 6: Enolase-phosphatase E1, gene utr4, UniProt Q9P6Q2, EC 3.1.3.77
  5-methylsulfanyl-2,3-dioxopentyl phosphate + H2O = 1,2-dihydroxy-5-(methylsulfanyl)pent-1-en-3-one + phosphate [RHEA:21700]
  Cofactors: Mg(2+)
  Location: Cytoplasm. Nucleus
  Function: Bifunctional enzyme that catalyzes the enolization of 2,3-diketo-5-methylthiopentyl-1-phosphate (DK-MTP-1-P) into the intermediate 2-hydroxy-3-keto-5-methylthiopentenyl-1-phosphate (HK-MTPenyl-1-P), which is then dephosphorylated to form the acireductone 1,2-dihydroxy-3-keto-5-methylthiopentene (DHK-MTPene).
  Evidence for the pathway: by sequence model
Step 4 of 6: Enolase-phosphatase E1, gene utr4, UniProt Q9P6Q2, EC 3.1.3.77
  5-methylsulfanyl-2,3-dioxopentyl phosphate + H2O = 1,2-dihydroxy-5-(methylsulfanyl)pent-1-en-3-one + phosphate [RHEA:21700]
  Cofactors: Mg(2+)
  Location: Cytoplasm. Nucleus
  Function: Bifunctional enzyme that catalyzes the enolization of 2,3-diketo-5-methylthiopentyl-1-phosphate (DK-MTP-1-P) into the intermediate 2-hydroxy-3-keto-5-methylthiopentenyl-1-phosphate (HK-MTPenyl-1-P), which is then dephosphorylated to form the acireductone 1,2-dihydroxy-3-keto-5-methylthiopentene (DHK-MTPene).
  Evidence for the pathway: by sequence model
Step 5 of 6: Acireductone dioxygenase, gene adi1, UniProt O94286, EC 1.13.11.54, 1.13.11.53
  1,2-dihydroxy-5-(methylsulfanyl)pent-1-en-3-one + O2 = 4-methylsulfanyl-2-oxobutanoate + formate + 2 H(+) [RHEA:24504]
  1,2-dihydroxy-5-(methylsulfanyl)pent-1-en-3-one + O2 = 3-(methylsulfanyl)propanoate + CO + formate + 2 H(+) [RHEA:14161]
  Cofactors: Fe(2+), Ni(2+)
  Location: Cytoplasm. Nucleus
  Evidence for the pathway: by sequence model

Pathway: L-methionine biosynthesis via salvage pathway (amino-acid biosynthesis) in Schizosaccharomyces pombe (strain 972 / ATCC 24843) (Fission yeast).
